pathway: Ether lipid metabolism

ModelSEED model template for human. Each reaction is followed by the functional roles that bring it into a model.

1-Alkenylglycerophosphocholine + Acyl-CoA <=> CoA + Plasmenylcholine (rxn06313; conditional)
ATP + 1-Alkyl-sn-glycerol <=> ADP + H+ + 1-Alkyl-sn-glycero-3-phosphate (rxn06601; conditional)
  requires: alkylglycerol kinase (EC 2.7.1.93)
Acetyl-CoA + 1-Alkyl-sn-glycero-3-phosphate <=> CoA + 2-Acetyl-1-alkyl-sn-glycero-3-phosphate (rxn06386; conditional)
H2O + 2-Acetyl-1-alkyl-sn-glycero-3-phosphate <=> Phosphate + 1-Alkyl-2-acetyl-sn-glycerol (rxn06385; conditional)
CDPcholine + 1-Alkyl-2-acetyl-sn-glycerol <=> CMP + H+ + 2-Acetyl-1-alkyl-sn-glycero-3-phosphocholine (rxn06652; conditional)
H2O + 2-Acetyl-1-alkyl-sn-glycero-3-phosphocholine <=> Acetate + H+ + 1-Alkyl-sn-glycero-3-phosphocholine (rxn03077; conditional)
Acetyl-CoA + 1-Alkyl-sn-glycero-3-phosphocholine <=> CoA + 2-Acetyl-1-alkyl-sn-glycero-3-phosphocholine (rxn02462; conditional)
  requires: 1-alkylglycerophosphocholine O-acetyltransferase (EC 2.3.1.67)
CDPcholine + 1-Alkenyl-2-acylglycerol <=> CMP + H+ + Plasmenylcholine (rxn06314; conditional)
1-Alkyl-sn-glycero-3-phosphocholine + Acyl-CoA <=> CoA + 1-Radyl-2-acyl-sn-glycero-3-phosphocholine (rxn06379; conditional)
H2O + 1-Radyl-2-acyl-sn-glycero-3-phosphocholine <=> Carboxylic acid + 1-Alkyl-sn-glycero-3-phosphocholine (rxn07264; conditional)
H2O + 2-Acyl-1-alkyl-sn-glycero-3-phosphate <=> Phosphate + 1-Alkyl-2-acylglycerol (rxn06610; conditional)
CDPethanolamine + 1-Alkyl-2-acylglycerol <=> CMP + H+ + 1-Alkyl-2-acylglycerophosphoethanolamine (rxn07100; conditional)
NADP + 1-Alkyl-sn-glycero-3-phosphate <=> NADPH + H+ + O-Alkylglycerone phosphate (rxn06663; conditional)
  requires: acylglycerone-phosphate reductase (EC 1.1.1.101)
Acyl-CoA + 1-Alkyl-sn-glycero-3-phosphate <=> CoA + 2-Acyl-1-alkyl-sn-glycero-3-phosphate (rxn06664; conditional)
Acyl-CoA + 1-Alkyl-2-acetyl-sn-glycerol <=> CoA + 1-O-Alkyl-2-acetyl-3-acyl-sn-glycerol (rxn06666; conditional)
1-Alkenylglycerophosphoethanolamine + Acyl-CoA <=> CoA + Plasmenylethanolamine (rxn06686; conditional)
H2O + Plasmenylethanolamine <=> Carboxylic acid + 1-Alkenylglycerophosphoethanolamine (rxn07256; conditional)
H2O + 1-Alkenylglycerophosphoethanolamine <=> H+ + Phosphoethanolamine + 1-(1-Alkenyl)-sn-glycerol (rxn07257; conditional)
H2O + Plasmenylethanolamine <=> H+ + Phosphoethanolamine + 1-Alkenyl-2-acylglycerol (rxn07258; conditional)
  requires: phospholipase C (EC 3.1.4.3)
Acyl-CoA + 1-(1-Alkenyl)-sn-glycero-3-phosphate <=> CoA + 2-Acyl-1-(1-alkenyl)-sn-glycero-3-phosphate (rxn07259; conditional)
H2O + 2-Acyl-1-(1-alkenyl)-sn-glycero-3-phosphate <=> Phosphate + 1-Alkenyl-2-acylglycerol (rxn07260; conditional)
CMP + H+ + Plasmenylethanolamine <=> CDPethanolamine + 1-Alkenyl-2-acylglycerol (rxn07261; conditional)
H2O + Plasmenylethanolamine <=> H+ + Aminoethanol + 2-Acyl-1-(1-alkenyl)-sn-glycero-3-phosphate (rxn07262; conditional)
Choline + Plasmenylethanolamine <=> Aminoethanol + Plasmenylcholine (rxn07263; conditional)
H2O + 1-Alkenylglycerophosphoethanolamine <=> H+ + Aminoethanol + 1-(1-Alkenyl)-sn-glycero-3-phosphate (rxn07265; conditional)
CDPcholine + 1-Alkyl-2-acylglycerol <=> CMP + H+ + 1-Radyl-2-acyl-sn-glycero-3-phosphocholine (rxn07266; conditional)